Oxymorphone Action Pathway
Source: PathBank, through Pathway Commons. Organism: Homo sapiens.
The pairs below are inferred automatically from reactions and complexes. Any citations are for those, not for the pair itself.

Network:
Each of ABCC8, KCND2, KCNE2, KCNH2, KCNIP2 catalyses a step that precedes the step catalysed by ATP1A1, ATP1A2, ATP1A3, ATP1A4, ATP1B1, ATP1B2, ATP1B3, FXYD2 [PMID 2430951, 2477373, 2559024, 2838329, 8798450, 8918259 and 64 more].
ALG10B catalyses a step that precedes the step catalysed by ATP1A1, ATP1A2, ATP1A3, ATP1A4, ATP1B1, ATP1B2, ATP1B3, FXYD2.
Each of ATP1A1, ATP1A2, ATP1A3, ATP1A4, ATP1B1, ATP1B2, ATP1B3, FXYD2 catalyses a step that precedes the step catalysed by CHRNA4, CHRNB2, SCN10A, SCN1B, SCN5A [PMID 1309946, 1325650, 2430951, 2477373, 2559024, 2838329 and 51 more]; SNTA1, SNTB1, SNTB2.
Each of CHRNA4, CHRNB2 catalyses a step that precedes the step catalysed by ATP1A1, ATP1A2, ATP1A3, ATP1A4, ATP1B1, ATP1B2, ATP1B3, FXYD2 [PMID 1309946, 1325650, 2430951, 2477373, 2559024, 2838329 and 51 more].
Each of ABCC8, KCND2, KCNE2, KCNH2, KCNIP2 controls transport of the chemical potassium(1+) [PMID 9023774, 9230439, 9452476, 9831708, 10025409, 10219239 and 51 more].
ALG10B controls transport of the chemical potassium(1+).
Each of CACNA1A, CACNB1, GRIN1, GRIN2A, ORAI1 controls transport of the chemical calcium(2+) [PMID 1309948, 2457808, 2844759, 5961668, 6218823, 8107964 and 49 more].
Each of CACNA1C, CACNA2D2 controls transport of the chemical calcium(2+) [PMID 1309948, 2457808, 2844759, 5961668, 6218823, 7641683 and 63 more].
Each of CACNA1G, CACNA1H, GRIN3A, KCNQ2, KCNQ3, KCNQ4, KCNQ5 controls transport of the chemical calcium(2+).
Each of CHRNA4, CHRNB2 controls transport of the chemical sodium(1+) [PMID 1309946, 1325650, 7720699, 8626462, 8987816, 9037075 and 38 more]; potassium(1+); calcium(2+) [PMID 1309948, 2457808, 2844759, 5961668, 6218823, 8107964 and 49 more].
Each of SCN10A, SCN1B, SCN5A controls transport of the chemical sodium(1+) [PMID 1309946, 1325650, 7720699, 8626462, 8987816, 9037075 and 38 more].
Each of SNTA1, SNTB1, SNTB2 controls transport of the chemical sodium(1+).
Found in complexes with one another: ATP1A1, ATP1A2, ATP1A3, ATP1A4, ATP1B1, ATP1B2, ATP1B3, FXYD2 [PMID 14681455, 18075585, 19542013, 21228272, 25772291, 35803952 and 1 more].
Found in complexes with one another: CACNA1A, CACNA2D2, CACNB1.
Found in complexes with one another: GRIN1, GRIN2A, GRIN3A [PMID 14681455, 18184566, 19793963, 22246434, 24386575, 25556790 and 1 more].
Found in complexes with one another: CHRNA4, CHRNB2 [PMID 12202488].
Found in complexes with one another: KCND2, KCNIP2 [PMID 11747815, 14681455].
Found in complexes with one another: SCN10A, SCN1B.

Genes (36): ABCC8, ALG10B, ATP1A1, ATP1A2, ATP1A3, ATP1A4, ATP1B1, ATP1B2, ATP1B3, CACNA1A, CACNA1C, CACNA1G, CACNA1H, CACNA2D2, CACNB1, CHRNA4, CHRNB2, FXYD2, GRIN1, GRIN2A, GRIN3A, KCND2, KCNE2, KCNH2, KCNIP2, KCNQ2, KCNQ3, KCNQ4, KCNQ5, ORAI1, SCN10A, SCN1B, SCN5A, SNTA1, SNTB1, SNTB2
Small molecules (3): calcium(2+); potassium(1+); sodium(1+)